# CYP24, CYP26 and CYP27 families
Class: enzyme

Members:
CYP24A1: CYP24A1 (cytochrome P450 family 24 subfamily A member 1)
CYP26A1: CYP26A1 (cytochrome P450 family 26 subfamily A member 1)
CYP26B1: CYP26B1 (cytochrome P450 family 26 subfamily B member 1)
CYP26C1: CYP26C1 (cytochrome P450 family 26 subfamily C member 1)
CYP27A1: CYP27A1 (cytochrome P450 family 27 subfamily A member 1)
CYP27B1: CYP27B1 (cytochrome P450 family 27 subfamily B member 1)
CYP27C1: CYP27C1 (cytochrome P450 family 27 subfamily C member 1)